Pathway figure: The putative normal function of the native WT SOD1 protein
Paper: An emerging role for misfolded wild-type SOD1 in sporadic ALS pathogenesis. Melissa S. Rotunno, et al. Front Cell Neurosci. 2013;7:253. PMC3863749, F2

Caption: The putative normal function of the native WT SOD1 protein. (1) SOD1 is responsible for converting the toxic superoxide anion (O2•−) into oxygen (O2) and hydrogen peroxide (H2O2), the latter of which is involved in the modulation of multiple pathways through oxidation of exposed thiols. (2) SOD1 binds and stabilizes Rac1 in its active, GTP bound state, resulting in Nox2 (Nox) activation and superoxide production. The hydrogen peroxide by-product of the dismutase reaction of SOD1 and superoxide anion promotes the disassociation of SOD1 from the Rac1 complex, resulting in Nox inactivation. (3) Secreted SOD1 plays a role in extracellular signaling processes. The presence of extracellular SOD1 leads to an increase in intracellular calcium via a mechanism involving the phospholipase C/protein kinase C pathway.
